Causal activity model. Organism: Danio rerio.

1. activity of pcsk9 [mutant phenotype: PMID 40788992]
   is causally upstream of or within neural tube closure [mutant phenotype: PMID 40788992]

Gene products: pcsk9

Model: Neural tube closure enabled by pcsk9 Drer